A compound

[Properties]
* Formula: C23H37O2SR

[Reactions]
* 4-Hydroxybenzoyl-[acp] + 8 Malonyl-CoA + 16 NADPH + 16 H+ <=> this compound + 8 CO2 + 8 CoA + 16 NADP+ + 8 H2O (R11615, EC 2.3.1.261)
* ATP + 17-(4-Hydroxyphenyl)heptadecanoate + Acyl-carrier protein <=> AMP + Diphosphate + this compound (R11922, EC 6.2.1.51)
* 17-(4-Hydroxyphenyl)heptadecanoyl adenylate + Acyl-carrier protein <=> AMP + this compound (R11923, EC 6.2.1.51)

The compound described above: 17-(4-Hydroxyphenyl)heptadecanoyl-[acp]
KEGG compound C21506
Also called: 17-(4-Hydroxyphenyl)heptadecanoyl-[acyl-carrier protein]

[Cross-references]
* PubChem: 333497489
